An enzyme

Name of this enzyme: Transferred to 3.4.24.40
EC 3.4.24.4
Class: Hydrolases > Acting on peptide bonds (peptidases) > Metalloendopeptidases

Comment
Transferred entry: now EC 3.4.24.40 serralysin

History
EC 3.4.24.4 created 1972 [EC 3.4.99.13 and EC 3.4.99.22 both created 1972, incorporated 1978], deleted 1992
